# 1-Hydroxypyrene + Oxygen <=> 1-Hydroxypyrene-7,8-oxide + H2O
KEGG reaction R09174

Equation:
1-Hydroxypyrene + Oxygen <=> 1-Hydroxypyrene-7,8-oxide + H2O

Compounds:
  H2O (C00001, H2O)
  Oxygen (C00007, O2)
  1-Hydroxypyrene (C14519, C16H10O)
  1-Hydroxypyrene-7,8-oxide (C18266, C16H10O2)

Substrate-product pairs:
  1-Hydroxypyrene / 1-Hydroxypyrene-7,8-oxide (RC01445)

Pathways:
  Polycyclic aromatic hydrocarbon degradation (map00624)
  Microbial metabolism in diverse environments (map01120)

Enzymes:
  (EC 1.14.-.-)

Comment:
  1-hydroxypyrene 7,8-monooxygenase
